References for The Major Facilitator Superfamily (MFS) (TC 2.A.1) (part 3 of 8)

Giugno, A., E. Falcone, F. Fortunato, I. Sammarra, R. Procopio, M. Gagliardi, A. Bauleo, L. de Stefano, I. Martino, and A. Gambardella. (2024). Glucose transporter-1 deficiency syndrome with extreme phenotypic variability in a five-generation family carrying a novel SLC2A1 variant. Eur J Neurol 31: e16325.
Goddard, A.D., J.W. Moir, D.J. Richardson, and S.J. Ferguson. (2008). Interdependence of two NarK domains in a fused nitrate/nitrite transporter. Mol. Microbiol. 70: 667-681.
Goedeke, L., Y. Ma, R.C. Gaspar, A. Nasiri, J. Lee, D. Zhang, K.D. Galsgaard, X. Hu, J. Zhang, N. Guerrera, X. Li, T. LaMoia, B.T. Hubbard, S. Haedersdal, X. Wu, J. Stack, S. Dufour, G.M. Butrico, M. Kahn, R.J. Perry, G.W. Cline, L.H. Young, and G.I. Shulman. (2024). SGLT2 inhibition alters substrate utilization and mitochondrial redox in healthy and failing rat hearts. J Clin Invest 134:.
Goffeau, A., J. Park, I.T. Paulsen, J.-L. Jonniaux, T. Dinh, P. Mordant, and M.H. Saier, Jr. (1997). Multidrug resistant transport proteins in yeast. Complete inventory and phylogenetic characterization of yeast open reading frames within the major facilitator superfamily. Yeast 13: 43-54.
Golsorkhi, M., J. Koch, F. Pedouim, K. Frei, N. Bondariyan, and K. Dashtipour. (2024). Comparative Analysis of Deutetrabenazine and Valbenazine as VMAT2 Inhibitors for Tardive Dyskinesia: A Systematic Review. Tremor Other Hyperkinet Mov (N Y) 14: 13.
Gomez, M. and S.M. Cutting. (1997). Identification of a new sigmaB-controlled gene, csbX, in Bacillus subtilis. Gene 188: 29-33.
Gong, J., C.M. Hutter, P.A. Newcomb, C.M. Ulrich, S.A. Bien, P.T. Campbell, J.A. Baron, S.I. Berndt, S. Bezieau, H. Brenner, G. Casey, A.T. Chan, J. Chang-Claude, M. Du, D. Duggan, J.C. Figueiredo, S. Gallinger, E.L. Giovannucci, R.W. Haile, T.A. Harrison, R.B. Hayes, M. Hoffmeister, J.L. Hopper, T.J. Hudson, J. Jeon, M.A. Jenkins, J. Kocarnik, S. Küry, L. Le Marchand, Y. Lin, N.M. Lindor, R. Nishihara, S. Ogino, J.D. Potter, A. Rudolph, R.E. Schoen, P. Schrotz-King, D. Seminara, M.L. Slattery, S.N. Thibodeau, M. Thornquist, R. Toth, R. Wallace, E. White, S. Jiao, M. Lemire, L. Hsu, U. Peters, and. (2016). Genome-Wide Interaction Analyses between Genetic Variants and Alcohol Consumption and Smoking for Risk of Colorectal Cancer. PLoS Genet 12: e1006296.
Gonzalez, E., E. Flier, D. Molle, D. Accili, and T.E. McGraw. (2011). Hyperinsulinemia leads to uncoupled insulin regulation of the GLUT4 glucose transporter and the FoxO1 transcription factor. Proc. Natl. Acad. Sci. USA 108: 10162-10167.
González-Pasayo, R. and E. Martínez-Romero. (2000). Multiresistance genes of Rhizobium etli CFN42. Mol. Plant-Microbe Interact. 13: 572-577.
Gonzalez-Resines, S., P.J. Quinn, R.J. Naftalin, and C. Domene. (2021). Multiple Interactions of Glucose with the Extra-Membranous Loops of GLUT1 Aid Transport. J Chem Inf Model 61: 3559-3570.
Gora, N., L.J. Weselinski, V.V. Begoyan, A. Cooper, J.Y. Choe, and M. Tanasova. (2023). Discrimination of GLUTs by Fructose Isomers Enables Simultaneous Screening of GLUT5 and GLUT2 Activity in Live Cells. ACS Chem Biol 18: 1089-1100.
Gorboulev, V., N. Shatskaya, C. Volk, and H. Koepsell. (2005). Subtype-specific affinity for corticosterone of rat organic cation transporters rOCT1 and rOCT2 depends on three amino acids within the substrate binding region. Mol Pharmacol 67: 1612-1619.
Gründemann, D., J. Babin-Ebell, F. Martel, N. Ording, A. Schmidt, and E. Schömig. (1997). Primary structure and functional expression of the apical organic cation transporter from kidney epithelial LLC-PK1 cells. J. Biol. Chem. 272: 10408-10413.
Granados, J.C., A. Richelle, J.M. Gutierrez, P. Zhang, X. Zhang, V. Bhatnagar, N.E. Lewis, and S.K. Nigam. (2021). Coordinate regulation of systemic and kidney tryptophan metabolism by the drug transporters OAT1 and OAT3. J. Biol. Chem. 296: 100575.
Gras, C., E. Herzog, G.C. Bellenchi, V. Bernard, P. Ravassard, M. Pohl, B. Gasnier, B. Giros, and S. El Mestikawy. (2002). A third vesicular glutamate transporter expressed by cholinergic and serotoninergic neurons. J. Neurosci. 22: 5442-5451.
Green, A.L., E.J. Anderson, and R.J. Brooker. (2000). A revised model for the structure and function of the lactose permease. J. Biol. Chem. 275: 23240-23246.
Griffith, J.K., D.H. Cuellar, C.A. Fordyce, K.G. Hutchings, and A.A. Mondragon. (1995). Structure and function of the class C tetracycline/H+ antiporter: three independent groups of phenotypes are conferred by TetA (C). Mol. Membr. Biol. 11: 271-277.
Griffith, J.K., M.E. Baker, D.A. Rouch, M.G.P. Page, R.A. Skurray, I.T. Paulsen, K.F. Chater, S.A. Baldwin, and P.J.F. Henderson. (1992). Membrane transport proteins: implications of sequence comparisons. Curr. Opin. Cell Biol. 4: 684-695.
Grijota-Martínez, C., S. Bárez-López, D. Gómez-Andrés, and A. Guadaño-Ferraz. (2020). MCT8 Deficiency: The Road to Therapies for a Rare Disease. Front Neurosci 14: 380.
Groeneweg S., Friesema EC., Kersseboom S., Klootwijk W., Visser WE., Peeters RP. and Visser TJ. (2014). The role of Arg445 and Asp498 in the human thyroid hormone transporter MCT8. Endocrinology. 155(2):618-26.
Groeneweg, S., A. van den Berge, E.C. Lima de Souza, M.E. Meima, R.P. Peeters, and W.E. Visser. (2020). Insights Into the Mechanism of MCT8 Oligomerization. J Endocr Soc 4: bvaa080.
Gronskiy, S.V., N.P. Zakataeva, M.V. Vitushkina, L.R. Ptitsyn, I.B. Altman, A.E. Novikova, and V.A. Livshits. (2005). The yicM (nepI) gene of Escherichia coli encodes a major facilitator superfamily protein involved in efflux of purine ribonucleosides. FEMS Microbiol. Lett. 250: 39-47.
Großhennig, S., S.R. Schmidl, G. Schmeisky, J. Busse, and J. Stülke. (2013). Implication of glycerol and phospholipid transporters in Mycoplasma pneumoniae growth and virulence. Infect. Immun. 81: 896-904.
Grudzinska Pechhacker, M.K., G. Yoon, L.N. Hazrati, J. Maynes, H. MacDonald, E. Tavares, A. Vincent, and E. Heon. (2020). FLVCR1-related disease as a rare cause of retinitis pigmentosa and hereditary sensory autonomic neuropathy. Eur J Med Genet 63: 104037.
Gründling, A. and O. Schneewind. (2007). Genes required for glycolipid synthesis and lipoteichoic acid anchoring in Staphylococcus aureus. J. Bacteriol. 189: 2521-2530.
Guan, L., O. Mirza, G. Verner, S. Iwata, and H.R. Kaback. (2007). Structural determination of wild-type lactose permease. Proc. Natl. Acad. Sci. USA 104: 15294-15298.
Guardia, C.M., X.F. Tan, T. Lian, M.S. Rana, W. Zhou, E.T. Christenson, A.J. Lowry, J.D. Faraldo-Gómez, J.S. Bonifacino, J. Jiang, and A. Banerjee. (2020). Structure of Human ATG9A, the Only Transmembrane Protein of the Core Autophagy Machinery. Cell Rep 31: 107837.
Guillén-Yunta, M., V. Valcárcel-Hernández, &.#.1.9.3.;. García-Aldea, G. Soria, J.M. García-Verdugo, A. Montero-Pedrazuela, and A. Guadaño-Ferraz. (2023). Neurovascular unit disruption and blood-brain barrier leakage in MCT8 deficiency. Fluids Barriers CNS 20: 79.
Guo, H., T. Huang, J. Zhao, H. Chen, and G. Chen. (2018). Fungi short-chain carboxylate transporter: shift from microbe hereditary functional component to metabolic engineering target. Appl. Microbiol. Biotechnol. 102: 4653-4662.
Guo, Y., Z. Ran, Y. Zhang, Z. Song, L. Wang, L. Yao, M. Zhang, J. Xin, and X. Mao. (2020). Marein ameliorates diabetic nephropathy by inhibiting renal sodium glucose transporter 2 and activating the AMPK signaling pathway in db/db mice and high glucose-treated HK-2 cells. Biomed Pharmacother 131: 110684.
Gutiérrez-Preciado, A., A.G. Torres, E. Merino, H.R. Bonomi, F.A. Goldbaum, and V.A. García-Angulo. (2015). Extensive Identification of Bacterial Riboflavin Transporters and Their Distribution across Bacterial Species. PLoS One 10: e0126124.
Guzzo, J. and M.S. Dubow. (2000). A novel selenite- and tellurite-inducible gene in Escherichia coli. Appl. Environ. Microbiol. 66: 4972-4978.
Gyimesi, G. and M.A. Hediger. (2022). Systematic in silico discovery of novel solute carrier-like proteins from proteomes. PLoS One 17: e0271062.
Hadzi-Petrushev, N., R. Stojchevski, A. Jakimovska, M. Stamenkovska, S. Josifovska, A. Stamatoski, I. Sazdova, R. Sopi, A. Kamkin, H. Gagov, M. Mladenov, and D. Avtanski. (2024). GLUT5-overexpression-related tumorigenic implications. Mol Med 30: 114.
Halestrap, A.P. (2013). Monocarboxylic acid transport. Compr Physiol 3: 1611-1643.
Hamacher, T., J. Becker, M. Gárdonyi, B. Hahn-Hägerdal, and E. Boles. (2002). Characterization of the xylose-transporting properties of yeast hexose transporters and their influence on xylose utilization. Microbiology 148: 2783-2788.
Hampe, I.A.I., J. Friedman, M. Edgerton, and J. Morschhäuser. (2017). An acquired mechanism of antifungal drug resistance simultaneously enables Candida albicans to escape from intrinsic host defenses. PLoS Pathog 13: e1006655.
Hannes, F., P. Hammond, O. Quarrell, J.P. Fryns, K. Devriendt, and J.R. Vermeesch. (2012). A microdeletion proximal of the critical deletion region is associated with mild Wolf-Hirschhorn syndrome. Am J Med Genet A 158A: 996-1004.
Hanschmann EM., Godoy JR., Berndt C., Hudemann C. and Lillig CH. (2013). Thioredoxins, glutaredoxins, and peroxiredoxins--molecular mechanisms and health significance: from cofactors to antioxidants to redox signaling. Antioxid Redox Signal. 19(13):1539-605.
Hansen, M.R., J. Tranekjaer Jørgensen, and G. Dandanell. (2006). Xanthosine utilization in Salmonella enterica serovar Typhimurium is recovered by a single aspartate-to-glycine substitution in xanthosine phosphorylase. J. Bacteriol. 188: 4153-4157.
Harb, J.F., C.L. Christensen, S.H. Kan, A.K. Rha, P. Andrade-Heckman, L. Pollard, R. Steet, J.Y. Huang, and R.Y. Wang. (2023). Base editing corrects the common Salla disease c.115C>T variant. Mol Ther Nucleic Acids 34: 102022.
Hariharan, P., D. Balasubramaniam, A. Peterkofsky, H.R. Kaback, and L. Guan. (2015). Thermodynamic mechanism for inhibition of lactose permease by the phosphotransferase protein IIAGlc. Proc. Natl. Acad. Sci. USA 112: 2407-2412.
Harris, K.G. and C.B. Coyne. (2015). Unc93b Induces Apoptotic Cell Death and Is Cleaved by Host and Enteroviral Proteases. PLoS One 10: e0141383.
Harvat, E.M., Y.M. Zhang, C.V. Tran, Z. Zhang, M.W. Frank, C.O. Rock, and M.H. Saier, Jr. (2005). Lysophospholipid flipping across the Escherichia coli inner membrane catalyzed by a transporter (LplT) belonging to the major facilitator superfamily. J. Biol. Chem. 280: 12028-12034.
Hassan, K.A., A.J. Brzoska, N.L. Wilson, B.A. Eijkelkamp, M.H. Brown, and I.T. Paulsen. (2011). Roles of DHA2 family transporters in drug resistance and iron homeostasis in Acinetobacter spp. J. Mol. Microbiol. Biotechnol. 20: 116-124.
Hassan, K.A., R.A. Skurray, and M.H. Brown. (2007). Transmembrane helix 12 of the Staphylococcus aureus multidrug transporter QacA lines the bivalent cationic drug binding pocket. J. Bacteriol. 189: 9131-9134.
Havukainen, S., J. Pujol-Giménez, M. Valkonen, M.A. Hediger, and C.P. Landowski. (2021). Functional characterization of a highly specific L-arabinose transporter from Trichoderma reesei. Microb Cell Fact 20: 177.
Havukainen, S., M. Valkonen, K. Koivuranta, and C.P. Landowski. (2020). Studies on sugar transporter CRT1 reveal new characteristics that are critical for cellulase induction in. Biotechnol Biofuels 13: 158.
Hawkins, A.C. and C.S. Harwood. (2002). Chemotaxis of Ralstonia eutropha JMP134(pJP4) to the herbicide 2,4-dichlorophenoxyacetate. Appl. Environ. Microbiol. 68: 968-972.
Hayashi, M., K. Tabata, M. Yagasaki, and Y. Yonetani. (2010). Effect of multidrug-efflux transporter genes on dipeptide resistance and overproduction in Escherichia coli. FEMS Microbiol. Lett. 304: 12-19.
Hayashi, T., Y. Tanaka, N. Sakai, U. Okada, M. Yao, N. Watanabe, T. Tamura, and I. Tanaka. (2013). SCO4008, a putative TetR transcriptional repressor from streptomyces coelicolor A3(2), regulates transcription of sco4007 by multidrug recognition. J. Mol. Biol. 425: 3289-3300.
He, E., W. Quan, J. Luo, C. Liu, W. Zheng, and Q. Shen. (2023). Absorption and Transport Mechanism of Red Meat-Derived -glycolylneuraminic Acid and Its Damage to Intestinal Barrier Function through the NF-κB Signaling Pathway. Toxins (Basel) 15:.
He, J., G. Liu, F. Kong, Q. Tan, Z. Wang, M. Yang, Y. He, X. Jia, C. Yan, C. Wang, and H. Qian. (2024). Structural basis for the transport and substrate selection of human urate transporter 1. Cell Rep 43: 114628.
He, W., M. Jiang, Y. Li, and X. Ge. (2024). Identification of the Major Facilitator Superfamily Efflux Pump KpsrMFS in That Is Down-Regulated in the Presence of Multi-Stress Factors. Int J Mol Sci 25:.
Heiland, S., N. Radovanovic, M. Höfer, J. Winderickx, and H. Lichtenberg. (2000). Multiple hexose transporters of Schizosaccharomyces pombe. J. Bacteriol. 182: 2153-2162.
Hellborg, L., M. Woolfit, M. Arthursson-Hellborg, and J. Piskur. (2008). Complex evolution of the DAL5 transporter family. BMC Genomics 9: 164.
Henderson, P.J. and R.A. Giddens. (1977). 2-Deoxy-D-galactose, a substrate for the galactose-transport system of Escherichia coli. Biochem. J. 168: 15-22.
Henderson, P.J., R.A. Giddens, and M.C. Jones-Mortimer. (1977). Transport of galactose, glucose and their molecular analogues by Escherichia coli K12. Biochem. J. 162: 309-320.
Hernández-Montalvo, V., F. Valle, F. Bolivar, and G. Gosset. (2001). Characterization of sugar mixtures utilization by an Escherichia coli mutant devoid of the phosphotransferase system. Appl. Microbiol. Biotechnol. 57: 186-191.
Hernández-Serda, M.A., A.Y. Alarcón-López, V.H. Vázquez-Valadez, P. Briseño-Lugo, P.A. Martínez-Soriano, V. Leguízamo, N. Torres, R. González-Terán, L.A. Cárdenas-Granados, F. Sánchez Muñoz, E. Rodríguez, C. Lerma, A.M. Zúñiga Muñoz, E. Ángeles, and R. Carbó. (2024). Hypoxic Cardioprotection by New Antihypertensive Compounds in High Salt-Diet Hypertensive Rats: Glucose Transport Participation and Its Possible Pathway. Int J Mol Sci 25:.
Hertz, L. and G.A. Dienel. (2013). Lactate transport and transporters: general principles and functional roles in brain cells. J. Neurosci. Res 79: 11-18.
Heuel, H., A. Shakeri-Garakani, S. Turgut, and J.W. Lengeler. (1998). Genes for D-arabinitol and ribitol catabolism from Klebsiella pneumoniae. Microbiology 144(Pt6): 1631-1639.
Heuel, H., S. Turgut, K. Schmid, and J.W. Lengeler. (1997). Substrate recognition domains as revealed by active hybrids between the D-arabinitol and ribitol transporters from Klebsiella pneumoniae. J. Bacteriol. 179: 6014-6019.
Heymann, J.A.W., R. Sarker, T. Hirai, D. Shi, J.L.S. Milne, P.C. Maloney, and S. Subramaniam. (2001). Projection structure and molecular architecture of OxlT, a bacterial membrane transporter. EMBO J. 20: 4408-4413.
Hiasa, M., T. Miyaji, Y. Haruna, T. Takeuchi, Y. Harada, S. Moriyama, A. Yamamoto, H. Omote, and Y. Moriyama. (2014). Identification of a mammalian vesicular polyamine transporter. Sci Rep 4: 6836.
Higgins, C.F. (2007). Multiple molecular mechanisms for multidrug resistance transporters. Nature 446: 749-757.
Higuchi, K. (2024). [Analysis of Endogenous Metabolite Transporters for the Development of Novel Pharmaceutical Therapies and Drug Targets]. Yakugaku Zasshi 144: 1051-1054.
Hiller, E., V. Hörz, and R. Sting. (2024). Corynebacterium pseudotuberculosis: Whole genome sequencing reveals unforeseen and relevant genetic diversity in this pathogen. PLoS One 19: e0309282.
Hirabayashi, Y., K.H. Nomura, and K. Nomura. (2013). The acetyl-CoA transporter family SLC33. Mol Aspects Med 34: 586-589.
Hirai, T., J.A.W. Heymann, D. Shi, R. Sarker, P.C. Maloney, and S. Subramaniam. (2002). Three-dimensional structure of a bacterial oxalate transporter. Nature Struct. Biol. 9: 597-600.
Hirai, T., J.A.W. Heymann, P.C. Maloney, and S. Subramaniam. (2003). A structural model for 12-helix transporters belonging to the major facilitator superfamily. J. Bacteriol. 185: 1712-1718.
Hisano, Y., N. Kobayashi, A. Kawahara, A. Yamaguchi, and T. Nishi. (2011). The sphingosine 1-phosphate transporter, SPNS2, functions as a transporter of the phosphorylated form of the immunomodulating agent FTY720. J. Biol. Chem. 286: 1758-1766.
Hoen, E., F.M. Goossens, K. Falize, S. Mayerl, A.H. van der Spek, and A. Boelen. (2024). The Differential Effect of a Shortage of Thyroid Hormone Compared with Knockout of Thyroid Hormone Transporters Mct8 and Mct10 on Murine Macrophage Polarization. Int J Mol Sci 25:.
Hoischen, C., J. Levin, S. Pitaknarongphorn, J. Reizer, and M.H. Saier, Jr. (1996). Involvement of the central loop of the lactose permease of Escherichia coli in its allosteric regulation by the glucose-specific enzyme IIA of the phosphoenolpyruvate-dependent phosphotransferase system. J. Bacteriol. 178: 6082-6086.
Hollands, K., C.M. Baron, K.J. Gibson, K.J. Kelly, E.A. Krasley, L.A. Laffend, R.M. Lauchli, L.A. Maggio-Hall, M.J. Nelson, J.C. Prasad, Y. Ren, B.A. Rice, G.H. Rice, and S.C. Rothman. (2019). Engineering two species of yeast as cell factories for 2''-fucosyllactose. Metab Eng 52: 232-242.
Holman, G.D. (2020). Structure, function and regulation of mammalian glucose transporters of the SLC2 family. Pflugers Arch. [Epub: Ahead of Print]
Honerlagen, H., H. Reyer, M. Oster, S. Ponsuksili, N. Trakooljul, B. Kuhla, N. Reinsch, and K. Wimmers. (2021). Identification of Genomic Regions Influencing N-Metabolism and N-Excretion in Lactating Holstein- Friesians. Front Genet 12: 699550.
Hopkins AP., Hawkhead JA. and Thomas GH. (2013). Transport and catabolism of the sialic acids N-glycolylneuraminic acid and 3-keto-3-deoxy-D-glycero-D-galactonononic acid by Escherichia coli K-12. FEMS Microbiol Lett. 347(1):14-22.
Horiba, N., S. Masuda, A. Takeuchi, D. Takeuchi, M. Okuda, and K. Inui. (2003). Cloning and characterization of a novel Na+-dependent glucose transporter (NaGLT1) in rat kidney. J. Biol. Chem. 278: 14669-14676.
Horváth, H.R., C.L. Fazekas, D. Balázsfi, S.K. Jain, J. Haller, and D. Zelena. (2018). Contribution of Vesicular Glutamate Transporters to Stress Response and Related Psychopathologies: Studies in VGluT3 Knockout Mice. Cell Mol Neurobiol 38: 37-52.
Hoshino, H. (2012). Cellular Factors Involved in HTLV-1 Entry and Pathogenicit. Front Microbiol 3: 222.
Hosoyamada, M., K. Ichida, A. Enomoto, T. Hosoya, and H. Endou. (2004). Function and localization of urate transporter 1 in mouse kidney. J Am Soc Nephrol 15: 261-268.
Hosoyamada, M., T. Sekine, Y. Kanai, and H. Endou. (1999). Molecular cloning and functional expression of a multispecific organic anion transporter from human kidney. Am. J. Physiol. 276: F122-128.
Hosseini Bereshneh, A. and M. Garshasbi. (2018). Novel in-frame deletion in MFSD8 gene revealed by trio whole exome sequencing in an Iranian affected with neuronal ceroid lipofuscinosis type 7: a case report. J Med Case Rep 12: 281.
Hou, X., Y. Wang, Y. Yang, and Z. Xiao. (2023). Discovery of Novel Biphenyl Carboxylic Acid Derivatives as Potent URAT1 Inhibitors. Molecules 28:.
Hu, B., H.K. Akula, D. Noh, Y.F. Mui, M. Slifstein, R. Parsey, and W. Qu. (2023). An improved synthesis of [ F]VAT and its precursor. J Labelled Comp Radiopharm 66: 384-392.
Hu, C., L. Tao, X. Cao, and L. Chen. (2020). The solute carrier transporters and the brain: Physiological and pharmacological implications. Asian J Pharm Sci 15: 131-144.
Hu, X., X. Peng, Y. Zhang, S. Fan, X. Liu, Y. Song, S. Ren, L. Chen, Y. Chen, R. Wang, J. Peng, X. Shen, and Y. Chen. (2024). Shikonin reverses cancer-associated fibroblast-induced gemcitabine resistance in pancreatic cancer cells by suppressing monocarboxylate transporter 4-mediated reverse Warburg effect. Phytomedicine 123: 155214.
Hu, Y., V. Fernández, and L. Ma. (2014). Nitrate transporters in leaves and their potential roles in foliar uptake of nitrogen dioxide. Front Plant Sci 5: 360.
Hu, Y.W., L. Xiao, L. Zheng, and Q. Wang. (2017). Synaptic vesicle 2C and its synaptic-related function. Clin Chim Acta 472: 112-117.
Huang, B., Z. Lin, Z. Chen, J. Chen, B. Shi, J. Jia, Y. Li, Y. Pan, Y. Liang, and Z. Cai. (2023). Strain differences in the drug transport capacity of intestinal glucose transporters in Sprague-Dawley versus Wistar rats, C57BL/6J versus Kunming mice. Int J Pharm 640: 123000.
Huang, H.T., J.H. Leu, P.Y. Huang, and L.L. Chen. (2012). A putative cell surface receptor for white spot syndrome virus is a member of a transporter superfamily. PLoS One 7: e33216.
Huang, J., P.W. O''Toole, W. Shen, H. Amrine-Madsen, X. Jiang, N. Lobo, L.M. Palmer, L. Voelker, F. Fan, M.N. Gwynn, and D. McDevitt. (2004). Novel chromosomally encoded multidrug efflux transporter MdeA in Staphylococcus aureus. Antimicrob. Agents Chemother. 48: 909-917.
Huang, M., Y. Liu, and C. Chen. (2025). SGLT2 inhibition mitigates intracerebral hemorrhage risk by modulating inflammation. Sci Rep 15: 17770.
Huang, P., H. Åbacka, D. Varela, R. Venskutonytė, L. Happonen, J.S. Bogan, P. Gourdon, M.R. Amiry-Moghaddam, I. André, and K. Lindkvist-Petersson. (2023). The intracellular helical bundle of human glucose transporter GLUT4 is important for complex formation with ASPL. FEBS Open Bio. [Epub: Ahead of Print]
Huang, X., H. Li, N. Shenkar, and A. Zhan. (2023). Multidimensional plasticity jointly contributes to rapid acclimation to environmental challenges during biological invasions. RNA. [Epub: Ahead of Print]
Huang, Y., M.J. Lemieux, J. Song, M. Auer, and D.N. Wang. (2003). Structure and mechanism of the glycerol-3-phosphate transporter from Escherichia coli. Science 301: 616-620.
Huber, R.J., J. Gray, and W.D. Kim. (2023). Loss of mfsd8 alters the secretome during Dictyostelium aggregation. Eur J. Cell Biol. 102: 151361. [Epub: Ahead of Print]
Huber, R.J., S. Mathavarajah, and S.Q. Yap. (2020). Mfsd8 localizes to endocytic compartments and influences the secretion of Cln5 and cathepsin D in Dictyostelium. Cell Signal 70: 109572.
Hung, H.C., L.C. Li, J.H. Guh, F.L. Kung, and L.C. Hsu. (2022). Discovery of New Glucose Uptake Inhibitors as Potential Anticancer Agents by Non-Radioactive Cell-Based Assays. Molecules 27:.
Huntley, S.A., D. Krofchick, and M. Silverman. (2004). Position 170 of Rabbit Na+/glucose cotransporter (rSGLT1) lies in the Na+ pathway; modulation of polarity/charge at this site regulates charge transfer and carrier turnover. Biophys. J. 87: 295-310.
Hvorup, R.N. and M.H. Saier, Jr. (2002). Sequence similarity between the channel-forming domains of voltage-gated ion channel proteins and the C-terminal domains of secondary carriers of the major facilitator superfamily. Microbiology 148: 3760-3762.
Iannaccone Farkašová, S., P. Vasovčák, D. Sopková, M. Pisarčíková, M. Švajdler, L. Fröhlichová, L. Mistríková, and D. Farkaš. (2019). Neuron.al ceroid lipofuscinosis with cardiac involvement. Cesk Patol 55: 176-181.
Iannelli, F., F. Santoro, M. Santagati, J.D. Docquier, E. Lazzeri, G. Pastore, M. Cassone, M.R. Oggioni, G.M. Rossolini, S. Stefani, and G. Pozzi. (2018). Type M Resistance to Macrolides Is Due to a Two-Gene Efflux Transport System of the ATP-Binding Cassette (ABC) Superfamily. Front Microbiol 9: 1670.
Igarashi, K. and K. Kashiwagi. (2010). Characteristics of cellular polyamine transport in prokaryotes and eukaryotes. Plant Physiol. Biochem 48: 506-512.
Ikeda, M., Y. Mizuno, S. Awane, M. Hayashi, S. Mitsuhashi, and S. Takeno. (2011). Identification and application of a different glucose uptake system that functions as an alternative to the phosphotransferase system in Corynebacterium glutamicum. Appl. Microbiol. Biotechnol. 90: 1443-1451.
Imai, H., K. Yoshimura, Y. Miyamoto, K. Sasa, M. Sugano, M. Chatani, M. Takami, M. Yamamoto, and R. Kamijo. (2019). Roles of monocarboxylate transporter subtypes in promotion and suppression of osteoclast differentiation and survival on bone. Sci Rep 9: 15608.
Inaoka, T., K. Takahashi, M. Ohnishi-Kameyama, M. Yoshida,and K. Ochi. (2003). Guanine nucleotides guanosine 5'-diphosphate 3'-diphosphate and GTP co-operatively regulate the production of an antibiotic bacilysin in Bacillus subtilis. J. Biol. Chem. 278: 2169-2176.
Ingoglia F., Visigalli R., Rotoli BM., Barilli A., Riccardi B., Puccini P. and Dall'Asta V. (2016). Functional activity of L-carnitine transporters in human airway epithelial cells. Biochim Biophys Acta. 1858(2):210-9.
Innokentev, A., A.M. Sanchez, M. Monetti, B. Schwer, and S. Shuman. (2024). Efn1 and Efn2 are extracellular 5''-nucleotidases induced during the fission yeast response to phosphate starvation. mBio e0299224. [Epub: Ahead of Print]
Inoue, K., Y. Nakai, S. Ueda, S. Kamigaso, K.Y. Ohta, M. Hatakeyama, Y. Hayashi, M. Otagiri, and H. Yuasa. (2008). Functional characterization of PCFT/HCP1 as the molecular entity of the carrier-mediated intestinal folate transport system in the rat model. Am. J. Physiol. Gastrointest. Liver Physiol. 294: G660-668.
Iserovich, P., D. Wang, L. Ma, H. Yang, F.A. Zuniga, J.M. Pascual, K. Kuang, D.C. De Vivo, and J. Fischbarg. (2002). Changes in glucose transport and water permeability resulting from the T310I pathogenic mutation in Glut1 are consistent with two transport channels per monomer. J. Biol. Chem. 277: 30991-30997.
Ishida, H., J. Asami, Z. Zhang, T. Nishizawa, H. Shigematsu, U. Ohto, and T. Shimizu. (2021). Cryo-EM structures of Toll-like receptors in complex with UNC93B1. Nat Struct Mol Biol 28: 173-180.
Işık, E.B. and O. Serçinoğlu. (2025). Unraveling the ligand specificity and promiscuity of the NorA efflux pump: a computational study. J Biomol Struct Dyn 43: 6159-6170.
Ismail, A. and M. Tanasova. (2022). Importance of GLUT Transporters in Disease Diagnosis and Treatment. Int J Mol Sci 23:.
Isnardi, I., Y.S. Ng, I. Srdanovic, R. Motaghedi, S. Rudchenko, H. von Bernuth, S.Y. Zhang, A. Puel, E. Jouanguy, C. Picard, B.Z. Garty, Y. Camcioglu, R. Doffinger, D. Kumararatne, G. Davies, J.I. Gallin, S. Haraguchi, N.K. Day, J.L. Casanova, and E. Meffre. (2008). IRAK-4- and MyD88-dependent pathways are essential for the removal of developing autoreactive B cells in humans. Immunity 29: 746-757.
Iwabuchi, T., and S. Harayama. (1997). Biochemical and genetic characterization of 2-carboxybenzaldehyde dehydrogenase, an enzyme involved in phenanthrene degradation by Nocardioides sp. strain KP7. J. Bacteriol. 179: 6488-6494.
Iwai, Y., S. Kamatani, S. Moriyama, and H. Omote. (2019). Function of essential chloride and arginine residue in nucleotide binding to vesicular nucleotide transporter. J Biochem. [Epub: Ahead of Print]
Iwayama, H., T. Tanaka, K. Aoyama, M. Moroto, S. Adachi, Y. Fujisawa, H. Matsuura, K. Takano, H. Mizuno, and A. Okumura. (2021). Regional Difference in Myelination in Monocarboxylate Transporter 8 Deficiency: Case Reports and Literature Review of Cases in Japan. Front Neurol 12: 657820.
Izbicka, E. and R.T. Streeper. (2023). Mitigation of Insulin Resistance by Natural Products from a New Class of Molecules, Membrane-Active Immunomodulators. Pharmaceuticals (Basel) 16:.
Jacobs, C., L. Huang, E. Bartowsky, S. Normark, and J.T. Park. (1994). Bacterial cell wall recycling provides cystolic muropeptides as effectors for β-lactamase induction. EMBO J. 13: 4684-4694.
Janaszkiewicz, A., &.#.1.9.3.;. Tóth, Q. Faucher, H. Arnion, N. Védrenne, C. Barin-Le Guellec, P. Marquet, and F. Di Meo. (2023). Substrate binding and lipid-mediated allostery in the human organic anion transporter 1 at the atomic-scale. Biomed Pharmacother 160: 114342. [Epub: Ahead of Print]
Jansen, J., E.C. Friesema, M.H. Kester, C.E. Schwartz, and T.J. Visser. (2008). Genotype-phenotype relationship in patients with mutations in thyroid hormone transporter MCT8. Endocrinology 149(5): 2184-2190.
Jayaram, D.T., P. Sivaram, P. Biswas, Y. Dai, E.A. Sweeny, and D.J. Stuehr. (2024). Heme allocation in eukaryotic cells relies on mitochondrial heme export through FLVCR1b to cytosolic GAPDH. Res Sq.
Jeanguenin, L., A. Lara-Núñez, D.A. Rodionov, A.L. Osterman, N.Y. Komarova, D. Rentsch, J.F. Gregory, 3rd, and A.D. Hanson. (2012). Comparative genomics and functional analysis of the NiaP family uncover nicotinate transporters from bacteria, plants, and mammals. Funct Integr Genomics 12: 25-34.
Jensen, L.T., M. Ajua-Alemanji, and V. Cizewski Culotta. (2003). The Saccharomyces cerevisiae high affinity phosphate transporter encoded by PHO84 also functions in manganese homeostasis. J. Biol. Chem. 278: 42036-42040.
Jia, B., P. Yuan, W.J. Lan, Y.H. Xuan, and C.O. Jeon. (2019). New insight into the classification and evolution of glucose transporters in the Metazoa. FASEB J. fj201802617R. [Epub: Ahead of Print]
Jia, R., C. Martens, M. Shekhar, S. Pant, G.A. Pellowe, A.M. Lau, H.E. Findlay, N.J. Harris, E. Tajkhorshid, P.J. Booth, and A. Politis. (2020). Hydrogen-deuterium exchange mass spectrometry captures distinct dynamics upon substrate and inhibitor binding to a transporter. Nat Commun 11: 6162.
Jia, W., N. Tovell, S. Clegg, M. Trimmer, and J. Cole. (2009). A single channel for nitrate uptake, nitrite export and nitrite uptake by Escherichia coli NarU and a role for NirC in nitrite export and uptake. Biochem. J. 417: 297-304.
Jiang, D., Y. Zhao, J. Fan, X. Liu, Y. Wu, W. Feng, and X.C. Zhang. (2014). Atomic resolution structure of the E. coli YajR transporter YAM domain. Biochem. Biophys. Res. Commun. 450: 929-935.
Jiang, D., Y. Zhao, X. Wang, J. Fan, J. Heng, X. Liu, W. Feng, X. Kang, B. Huang, J. Liu, and X.C. Zhang. (2013). Structure of the YajR transporter suggests a transport mechanism based on the conserved motif A. Proc. Natl. Acad. Sci. USA 110: 14664-14669.
Jiang, H., J. Chen, X. Du, D. Feng, Y. Zhang, J. Qi, Y. He, Z. An, Y. Lu, C. Ge, and Y. Wang. (2024). Unveiling Synergistic Potency: Exploring Butyrolactone I to Enhance Gentamicin Efficacy against Methicillin-Resistant (MRSA) Strain USA300. ACS Infect Dis 10: 196-214.
Jin, J., A.A. Guffanti, C. Beck, and T.A. Krulwich. (2001). Twelve-transmembrane-segment (TMS) version (*TMS VII-VIII) of the 14-TMS Tel(L) antibiotic resistance protein retains monovalent cation transport modes but lacks tetracycline efflux capacity. J. Bacteriol. 183: 2667-2671.
Jin, J., A.A. Guffanti, D.H. Bechhofer, and T.A. Krulwich. (2002). Tet(L) and Tet(K) tetracycline-divalent metal/H+ antiporters: characterization of multiple catalytic modes and a mutagenesis approach to differences in their efflux substrate and coupling ion preferences. J. Bacteriol. 184: 4722-4732.
Jin, Q., L. Agrawal, Z. VanHorn-Ali, and G. Alkhatib. (2006). Infection of CD4+ T lymphocytes by the human T cell leukemia virus type 1 is mediated by the glucose transporter GLUT-1: evidence using antibodies specific to the receptor''s large extracellular domain. Virology 349: 184-196.
Johannes, J., D. Braun, A. Kinne, D. Rathmann, J. Köhrle, and U. Schweizer. (2016). Few amino acid exchanges expand the substrate spectrum of monocarboxylate transporter 10. Mol Endocrinol me20161037. [Epub: Ahead of Print]
Johannes, J., R. Jayarama-Naidu, F. Meyer, E. Katrin Wirth, U. Schweizer, L. Schomburg, J. Köhrle, and K. Renko. (2016). Silychristin, a flavonolignan derived from the milk thistle is a potent inhibitor of the thyroid hormone transporter MCT8. Endocrinology en20151933. [Epub: Ahead of Print]
Johansen, L.E., P. Nygaard, C. Lassen, Y. Agerso, and H.H. Saxild. (2003). Definition of a second Bacillus subtilis pur regulon comprising the pur and xpt-pbuX operons plus pbuG, nupG (yxjA), and pbuE (ydhL). J. Bacteriol. 185: 5200-5209.
Johansson, L. and G. Lidén. (2006). Transcriptome analysis of a shikimic acid producing strain of Escherichia coli W3110 grown under carbon- and phosphate-limited conditions. J Biotechnol 126: 528-545.
Johnston, M. (1999). Feasting, fasting and fermenting, glucose sensing in yeast and other cells. Trends Genet. 15: 29-33.
Jolfayi, A.G., N. Naderi, S. Ghasemi, A. Salmanipour, S. Adimi, M. Maleki, and S. Kalayinia. (2024). A novel pathogenic variant in the carnitine transporter gene, SLC22A5, in association with metabolic carnitine deficiency and cardiomyopathy features. BMC Cardiovasc Disord 24: 1.
Jones, R.S. and M.E. Morris. (2016). Monocarboxylate Transporters: Therapeutic Targets and Prognostic Factors in Disease. Clin Pharmacol Ther 100: 454-463.
Joost, H.-G. and B. Thorens. (2001). The extended GLUT-family of sugar/polyol transport facilitators: nomenclature, sequence characteristics, and potential function of its novel members. Mol. Membr. Biol. 18: 247-256.
Juge, N., Y. Yoshida, S. Yatsushiro, H. Omote, and Y. Moriyama. (2006). Vesicular glutamate transporter contains two independent transport machineries. J. Biol. Chem. 281: 39499-39506.
Jung, S.K., R. Morimoto, M. Otsuka, and H. Omote. (2006). Transmembrane topology of vesicular glutamate transporter 2. Biol Pharm Bull 29: 547-549.
Jutabha, P., Y. Kanai, M. Hosoyamada, A. Chairoungdua, D.K. Kim, Y. Iribe, E. Babu, J.Y. Kim, N. Anzai, V. Chatsudthipong, and H. Endou. (2003). Identification of a novel voltage-driven organic anion tansporter present at apical membrane of renal proximal tubule. J. Biol. Chem. 278: 27930-27938.
Jørgensen T.R., P.A. vanKuyk, B.R. Poulsen, G.J. Ruijter, J. Visser, J.J. Iversen. (2007). Glucose uptake and growth of glucose-limited chemostat cultures of Aspergillus niger and a disruptant lacking MstA, a high-affinity glucose transporter. Microbiology. 153: 1963-1973.
Kaback, H.R. (2015). A chemiosmotic mechanism of symport. Proc. Natl. Acad. Sci. USA 112: 1259-1264.
Kaback, H.R. and J. Wu. (1997). From membrane to molecule to the third amino acid from the left with a membrane transport protein. Quart. Rev. Biophys. 30: 333-364.
Kalaba, P., K. Pacher, P.J. Neill, V. Dragacevic, M. Zehl, J. Wackerlig, M. Kirchhofer, S.B. Sartori, H. Gstach, S. Kouhnavardi, A. Fabisikova, M. Pillwein, F. Monje-Quiroga, K. Ebner, A. Prado-Roller, N. Singewald, E. Urban, T. Langer, C. Pifl, J. Lubec, J.J. Leban, and G. Lubec. (2023). Chirality Matters: Fine-Tuning of Novel Monoamine Reuptake Inhibitors Selectivity through Manipulation of Stereochemistry. Biomolecules 13:.
Kalashnikova, E., R.A. Lorca, I. Kaur, G.A. Barisone, B. Li, T. Ishimaru, J.S. Trimmer, D.P. Mohapatra, and E. Díaz. (2010). SynDIG1: an activity-regulated, AMPA- receptor-interacting transmembrane protein that regulates excitatory synapse development. Neuron. 65: 80-93.
Kaler, G., D.M. Truong, A. Khandelwal, M. Nagle, S.A. Eraly, P.W. Swaan, and S.K. Nigam. (2007). Structural variation governs substrate specificity for organic anion transporter (OAT) homologs. Potential remote sensing by OAT family members. J. Biol. Chem. 282: 23841-23853.
Kaler, G., D.M. Truong, D.E. Sweeney, D.W. Logan, M. Nagle, W. Wu, S.A. Eraly, and S.K. Nigam. (2006). Olfactory mucosa-expressed organic anion transporter, Oat6, manifests high affinity interactions with odorant organic anions. Biochem. Biophys. Res. Commun. 351: 872-876.
Kanamori, A., J. Nakayama, M.N. Fukuda, W.B. Stallcup, K. Sasaki, M. Fukuda, and Y. Hirabayashi. (1997). Expression cloning and characterization of a cDNA encoding a novel membrane protein required for the formation of O-acetylated ganglioside: a putative acetyl-CoA transporter. Proc. Natl. Acad. Sci. USA 94: 2897-2902.
Kanamori, Y., A. Saito, Y. Hagiwara-Komoda, D. Tanaka, K. Mitsumasu, S. Kikuta, M. Watanabe, R. Cornette, T. Kikawada, and T. Okuda. (2010). The trehalose transporter 1 gene sequence is conserved in insects and encodes proteins with different kinetic properties involved in trehalose import into peripheral tissues. Insect Biochem Mol Biol 40: 30-37.